A biotransformation pathway from the EAWAG-SOIL package
Two breakdown compounds were identified in aerobic soil: HN (2-hydroxy-1,4-naphtoquinone) and DHN (1,4-dihydroxynaphtoquinone). Three additional metabolites were tentatively identified. The first step of the degradation is hydrolysis of the chloro-group (1st step), then of the amino-group. Dehydroxylation and reduction are possible intermediate steps towards DHN (1,4-dihydroxynaphtalene). No metabolites other than CO2 were identified after breakdown of the aromatic naphtoquinone ring; since this ring is relatively stable chemically as well as biologically, this could be expected and was consisted with the proposed microbial degradation pathway. Under aerobic conditions, no metabolites occurerd at levels > 10%.

Pathway: Quinoclamine (enviPath, EAWAG-SOIL).